Organism: Neisseria meningitidis serogroup C (strain 053442)

Sub-pathway: L-glutamate 5-semialdehyde from L-glutamate
Step 2 of 2: Gamma-glutamyl phosphate reductase, gene proA (NMCC_0986), UniProt A9LYY9, EC 1.2.1.41
  L-glutamate 5-semialdehyde + phosphate + NADP(+) = L-glutamyl 5-phosphate + NADPH + H(+) [RHEA:19541]
  Location: Cytoplasm
  Function: Catalyzes the NADPH-dependent reduction of L-glutamate 5-phosphate into L-glutamate 5-semialdehyde and phosphate. The product spontaneously undergoes cyclization to form 1-pyrroline-5-carboxylate.
  Evidence for the pathway: by sequence model

Pathway: L-proline biosynthesis (amino-acid biosynthesis) in Neisseria meningitidis serogroup C (strain 053442).
